Organism: Homo sapiens

Regulation collected from pathway and interaction resources:
- Signalling regulators without a cited paper, each activates [this complex]: CUL4A+DDB1+ERCC6+ERCC8+RBX1 [KEGG-MEDICUS]

Intercellular roles and location: intracellular

Target: CUL4A+DDB1+ERCC6+ERCC8+POLR2A+POLR2B+POLR2C+POLR2D+POLR2E+POLR2F+POLR2G+POLR2H+POLR2I+POLR2J+POLR2J2+POLR2J3+POLR2K+POLR2L+POLR2M+RBX1+UVSSA
Identifier: complex of O15514_P0DP91_P19387_P19388_P24928_P30876_P36954_P52434_P52435_P53803_P61218_P62487_P62875_P62877_Q13216_Q13619_Q16531_Q2YD98_Q6EEV4_Q9GZM3_Q9H1A7